Organism: Homo sapiens
Category: Metabolite Pathway / Metabolic

Summary
Efinaconazole is a drug that is not metabolized by the human body as determined by current research and biotransformer analysis. Efinaconazole passes through the liver and is then excreted from the body mainly through the kidney.

Proteins
Solute carrier organic anion transporter family member 1B1 (SLCO1B1, Q9Y6L6)

Compounds and other labels in the diagram
Liver

References
PMID 29126136, PMID 10358072, PMID 10601278, PMID 10644574

Pathway: Efinaconazole Drug Metabolism (SMP0130898)